H2-T13 (MGI:MGI:95945)
GO-CAM causal activity model. Organism: Mus musculus.

Annotated activities:
- H2-T13 acts causally upstream of or within protection from natural killer cell mediated cytotoxicity [direct assay: PMID 12902470]
Other statements:
- H2-T13 (located in cell surface) [direct assay: PMID 12902470]
- H2-T13 (located in cytoplasm) [direct assay: PMID 12902470]
- H2-T13 (located in membrane) [direct assay: PMID 12902470]
- H2-T13 (located in plasma membrane) [direct assay: PMID 12902470]